TAK-875
organism not stated, Comparative Toxicogenomics Database, MeSH C557331

Interactions in context:
- TAK-875 binds to and results in increased activity of FFAR1 protein (PMID 28108665)
